# FAM174A
Organism: Homo sapiens
Identifier: Q8TBP5
Protein name: Membrane protein FAM174A

Regulation collected from pathway and interaction resources:
1. AR (Androgen receptor) regulates transcription of FAM174A [HTRIdb; PMID 20610535]
2. E2F4 (Transcription factor E2F4) regulates transcription of FAM174A [HTRIdb; PMID 17531812]

Intercellular roles and location: cell surface, intracellular, plasma membrane transmembrane, transmembrane, transmembrane predicted